Candidate Homo sapiens genes, from OCR of the figure and alias matching: CCL2, NFKB1, CLDN4, IL3, CSF3, IL2, RELB, NFKB2, REL, RELA, GJC2, ENG

Caption: Diagram summarizing the role of glia connexin changes in demyelinating disorders. a. The top panel shows intracellular communication via connexin gap junctions between astrocytes and oligodendrocytes under normal conditions, and the possible effects of oligodendrocytes and their precursor cells (OPCs) on the blood-brain barrier (BBB) integrity, either directly through signaling or indirectly through the still to be clarified effects on astrocytes modifying their responses. b. The bottom panel demonstrates how the loss of oligodendrocyte and oligodendrocyte-astrocyte (O/A) GJs may result in the disruption of BBB and exacerbated neuroinflammatory response. Loss of the O/A Cx47-Cx43 channels is likely to lead on one hand to impaired homeostasis in oligodendrocytes and to accelerate demyelination and oligodendrocyte apoptosis under stress conditions. On the other hand, the disconnection of astrocytes from oligodendrocytes may alter the regulation of pro-inflammatory pathways within astrocytes, including the NFkB pathway, with further dysregulation of BBB and increased CNS inflammation and demyelination.
Paper: The role of oligodendrocyte gap junctions in neuroinflammation. Christos Papaneophytou, et al. Channels (Austin). 2019;13(1):247-263. PMC6602578, Figure 3
Pathway figure: Diagram summarizing the role of glia connexin changes in demyelinating disorders
